GPCRs, other
Bos taurus pathway, WikiPathways WP990
This pathway was inferred from Homo sapiens pathway WP117 with a 74.0% conversion rate.
Classified as: G protein mediated signaling pathway

This pathway was created using the GPCRDB (Horn et al., 1998), http://www.gpcr.org/7tm/ (originally at http://www.cmbi.kun.nl/7tm/). The groupings are based on the GPCR phylogenetic tree available from the GPCRDB and the training sets used by Karchin et al. (Bioinformatics, 2002, pg. 147-159). The labels indicate children and grandchildren of the various classes of GPCRs as described by these references.


Also drawn, without a connecting line: GPR84; OR1F1; OR8G2; ALG6; CXCR2 (CXCR1); Q9UDD7; TAAR2; OR1N1; OR8G1; CXCR3; Q9UDD8; GPR77 (C5AR2); OR10A1; CCKBR; LGR6; Q9UEB1; OR1E1; UTS2R; OR1G1 (OR1G4); OR10A5; CHRM3; RXFP1; P47886; GPR143; OR1J5; OR10A2; CHRM2; LPHN3 (ADGRL3); P47889; GPR55; OR1E3P; OR51A1P; CNR1; LPHN2 (ADGRL2); P47892; MCHR2; OR1R1P; CELSR3; CCR2; LTB4R2; O60411; GPR88; OR2A9P; CELSR2; CCR5; GPR98 (ADGRV1); GRM8; GPR62; OR2M4; CELSR1; DRD3; NTSR1; Q9BYT4; GPR61; OR2A20P; ADORA3 (TMIGD3); DRD4; FP (PTGFR); Q9H2C7; GPR56; OR2B6; ADRA1D; EMR3 (ADGRE3); P2RY11; GPR135; OR2H1 (OR2H1D); ADORA2A; EMR2 (LOC100299045); TAAR5; GPR176; OR2F1; ADRB2; GPR183; SMO; GPR116 (ADGRF5); OR2A5; HSA8 (OR6C3); S1PR1; SSTR2; P2RY13; OR2A4 (OR2A7); OR6C2; EDNRA; RXFP3; GPR132; OR3A4; HSA12; FSHR; TAAR3; GPR133 (ADGRD1); OR3A3; HSA10; F2R; VN1R1; PROKR2; OR3A1; HSA1; ACKR1; OR5D3; GPR18; 5HTR1F; GHRHR; GPR17; OR5-85; HTR7; GPR162; GRPR; OR5D3P; HTR2A; GPR83; OR5E1P; GRM1; OR7E19P; GNRHR; OR7E18P; HRH4; OR7E24; OR7E35P

Members (94): GPR84, RXFP3, TAAR3, TAAR2, C5AR2, GPR55, MCHR2, GPR88, GPR62, GPR135, GPR176, TAAR5, VN1R1, HRH4, CCR5, OR7E24, CELSR3, GNRHR, OR8G1, FSHR, F2R, ADORA2A, S1PR1, OR10A5, NTSR1, LGR6, OR6C3, OR6C2, HSA1, HTR1F, HTR2A, CXCR1, Q9UEB1, OR10A2, UTS2R, GPR143, LTB4R2, GPR61, GPR56, ADGRF5, P2RY13, GPR132, PROKR2, ADGRD1, GPR18, OR10A1, CCR2, ADRA1D, TMIGD3, ADRB2, HTR7, RXFP1, OR2M4, OR3A4, OR2B6, OR1F1, OR1N1, OR1E1, OR1G4, OR2F1, OR3A1, OR2H1D, OR2A5, GPR17, CELSR2, CELSR1, OR51A1P, GRM8, OR2A7, GRPR, CNR1, CHRM3, CHRM2, CCKBR, CXCR3, GHRHR, GPR162, GPR83, GRM1, DRD3, DRD4, LOC100299045, GPR183, EDNRA, ADGRE3, ACKR1, ALG6, P2RY11, ADGRV1, ADGRL3, ADGRL2, PTGFR, SSTR2, SMO

References:
- Karchin R et al. (2002) Classifying G-protein coupled receptors with support vector machines. Bioinformatics. PMID 11836223
- Horn F et al. (1998) GPCRDB: an information system for G protein-coupled receptors. Nucleic Acids Res. PMID 9399852